Type: synthetic organic

Targets:
1. enhancer of zeste 1 polycomb repressive complex 2 subunit [EZH1] (inhibitor, inhibition; pIC50 10.2; human)
2. enhancer of zeste 2 polycomb repressive complex 2 subunit [EZH2] (inhibitor, inhibition; pIC50 10.7; human)
3. enhancer of zeste 2 polycomb repressive complex 2 subunit [EZH2] (inhibitor, inhibition; pKi 11.0; human)

Ligand: tulmimetostat